Organism: Methylobacillus flagellatus (strain ATCC 51484 / DSM 6875 / VKM B-1610 / KT)

Sub-pathway: AMP from IMP
Step 1 of 2: Adenylosuccinate synthetase, gene purA (Mfla_1583), UniProt Q1H0Y6, EC 6.3.4.4
  IMP + L-aspartate + GTP = N(6)-(1,2-dicarboxyethyl)-AMP + GDP + phosphate + 2 H(+) [RHEA:15753]
  Cofactors: Mg(2+)
  Location: Cytoplasm
  Evidence for the pathway: by sequence model

Pathway: AMP biosynthesis via de novo pathway (purine metabolism) in Methylobacillus flagellatus (strain ATCC 51484 / DSM 6875 / VKM B-1610 / KT).
